MNXR165005: reaction in the MetaNetX namespace

Reaction: NADH + 2 H(+) + 2-deoxy-3-dehydro-D-ribonate = 2-deoxy-D-ribonic acid + NAD(+)
Mass and charge balanced.
EC numbers: 1.1.1.M55

The same reaction in each source database:
- MetaCyc RXN-20663: 2-deoxy-D-ribonate + NAD+ => 2-deoxy-3-dehydro-D-ribonate + NADH + H+
